SynGO synapse annotation of Syngr1
GO-CAM causal activity model. Organism: Rattus norvegicus.
Rationale: In this paper, Takamori et al. isolated highly purified Synaptic vesicle fraction from rat's brain and investigated its protein composition by Mass spectrometry. They found Synaptogyrin 1 as one the synaptic vesicle proteins.. Experimental description: SVs were purified from rat brain, as described in detail in previous publications (Nagy et al., 1976, Huttner et al., 1983) (see also Figure S1). To remove peripheral proteins from the SVs, the purified vesicle fraction was resuspended with a 28-gauge needle in 0.1 M Na2CO3 (pH 11) and incubated on ice for 15 min. Immediately afterwards, the vesicles were collected by centrifugation at 50,000 rpm for 20 min in a Beckman Ti 100.2 rotor.
Gene products: Syngr1

Annotated activities:
1. activity of Syngr1 [cell fractionation, mass spectrometry: PMID 17110340]
   occurs in: synaptic vesicle membrane (part of brain) [PMID 17110340]